Possible Homo sapiens genes, matched automatically to the figure's text: GLUD1, UGDH, H6PD, CRYL1, GLS, GLS2, DECR1

Caption: Glutamine metabolic pathway. Gln: Glutamine; Gls: Glutaminase; Glu: Glutamate; GDH: Glutaminase; α-KG: Alpha-ketoglutaric acid; TCA: Tricarboxylic acid cycle; NADH: nicotinamide adenine dinucleotide; NADPH: Adenine dinucleotide phosphate.
Paper: Characteristics of amino acid metabolism in colorectal cancer. Fen Xu, et al. World J Clin Cases. 2023 Sep 26;11(27):NA. PMC10601002, F1
Pathway figure: Glutamine metabolic pathway
